Data on one enzyme class from the literature (BRENDA) (part 2 of 3)
Reaction: 3,3',5'-triiodo-L-thyronine + Iodide + acceptor + H+ = L-thyroxine + reduced acceptor

Koehrle, J. Iodothyronine deiodinases (2002), Methods Enzymol., 347, 125-167.
Organisms: Bos taurus, Homo sapiens, Mus musculus, Rattus norvegicus, vertebrata
Reaction and mechanism: 3,3',5'-triiodo-L-thyronine + iodide + acceptor + H+ = L-thyroxine + reduced acceptor (both 5'-deiodinase isoforms and 5-deiodinase contain a selenocysteine residue at the active site) [vertebrata]
Natural substrates and products: 3,3',5-triiodo-L-thyronine + AH2 -> 3,3'-diiodo-L-thyronine + iodide + A + H+ (product: hormonally inactive) [Mus musculus, Homo sapiens, Rattus norvegicus, vertebrata]; L-thyroxine + AH2 -> 3,3',5'-triiodo-L-thyronine + iodide + A + H+ (enzyme III performs the inactivation of 3,3',5,5'-tetraiodo-L-thyronine; product: hormonally inactive) [Mus musculus, Homo sapiens, vertebrata]; L-thyroxine + AH2 -> 3,3',5'-triiodo-L-thyronine + iodide + A + H+ (enzyme performs the inactivation of 3,3',5,5'-tetraiodo-L-thyronine; product: hormonally inactive) [Rattus norvegicus]; enzyme plays a critical role in regulating and maintaining the local 3,3',5-triiodo-L-thyronine content [Rattus norvegicus]; isozyme type III performs the inactivation of 3,3',5,5'-tetraiodo-L-thyronine and enzyme plays a critical role in regulating and maintaining the local 3,3',5-triiodo-L-thyronine content [Mus musculus, Homo sapiens, vertebrata]
Substrates and products: 3,3',5-triiodo-L-thyronine + AH2 -> 3,3'-diiodo-L-thyronine + iodide + A + H+ (product: hormonally inactive) [Bos taurus]; L-thyroxine + AH2 -> 3,3',5'-triiodo-L-thyronine + iodide + A + H+ (enzyme performs the inactivation of 3,3',5,5'-tetraiodo-L-thyronine and plays a critical role in regulating and maintaining the local 3,3',5-triiodo-L-thyronine content) [Mus musculus, Homo sapiens, Rattus norvegicus, Bos taurus, vertebrata]; selenium-level of cells influences the enzyme activity [Homo sapiens]
Cofactors: dithioerythritol (5-20 mM, can be substituted by dithiothreititol) [vertebrata]; dithioerythritol (5-20 mM, can be substituted by dithiothreitol) [Rattus norvegicus]; dithiothreitol [Homo sapiens]; dithiothreitol (5-20 mM, can be substituted by dithioerythritol) [Rattus norvegicus, vertebrata]
Activators (+): 3,3',5-triiodo-L-thyronine (induces enzyme) [vertebrata]; Epidermal growth factor [Rattus norvegicus]; Epidermal growth factor (induces enzyme) [vertebrata]; fibroblast growth factor (induces enzyme) [vertebrata]; expression and function of 5-deiodinase are sensitive to thyroid hormone status, various cytokines and growth factors, severe illness, reactive oxygen species, a variety of hormones and signaling compounds, circadian rythm, and pharmacological agents [Homo sapiens]
Inhibitors (-): iopanoic acid [Homo sapiens, vertebrata]; expression and function of the 5-deiodinase and 5-deiodinase isozymes are sensitive to thyroid hormone status, various cytokines and growth factors, severe illness, reactive oxygen species, a variety of hormones and signaling compounds, circadian rythm, and pharmacological agents, and therefore might be useful in sensor function of physiology and pathophysiology [Homo sapiens]
KM: review on enzyme and 5-deiodinase isoforms type I and II [Homo sapiens, Rattus norvegicus, vertebrata]
Specific activity: overview on assay methods [Mus musculus, Rattus norvegicus, vertebrata]
Localisation: microsome [Homo sapiens]; membrane association is not essential for maintenance of functional activity [Rattus norvegicus]; subcellular localization of the different isozyme types in different tissues, overview [vertebrata]
Source tissue: brain [Mus musculus, Homo sapiens, Rattus norvegicus, vertebrata]; not: kidney, healthy adult liver, pituitary gland, thyroid gland [Mus musculus, Homo sapiens, vertebrata]; placenta [Mus musculus, Homo sapiens, Rattus norvegicus, vertebrata]
pH optimum: 8 (assay at) [Homo sapiens, Bos taurus, vertebrata]
Temperature optimum: 37 °C (assay at) [Homo sapiens, Rattus norvegicus, Bos taurus, vertebrata]
Application: medicine (expression and function of the 5-deiodinase and 5-deiodinase isozymes are sensitive to thyroid hormone status, various cytokines and growth factors, severe illness, reactive oxygen species, a variety of hormones and signaling compounds, circadian rythm, and pharmacological agents, and therefore might be useful in sensor function of physiology and pathophysiology) [Homo sapiens]

Verhoelst, C.H.; Vandenborne, K.; Severi, T.; Bakker, O.; Zandieh Doulabi, B.; Leonard, J.L.; Kuhn, E.R.; van der Geyten, S.; Darras, V.M. Specific detection of type III iodothyronine deiodinase protein in chicken cerebellar purkinje cells (2002), Endocrinology, 143, 2700-2707.
Organisms: Gallus gallus, Gallus gallus Hybro
Natural substrates and products: 3,3',5-triiodo-L-thyronine + AH2 -> 3,3'-diiodo-L-thyronine + iodide + A + H+ (isozyme type III) [Gallus gallus, Gallus gallus Hybro]; 3,3',5-triiodo-L-thyronine + AH2 -> 3,3'-diiodo-L-thyronine + iodide + A + H+ (enzyme plays a critical role in regulating and maintaining the local 3,3',5-triiodo-L-thyronine content) [Gallus gallus, Gallus gallus Hybro]
Localisation: microsome (isozyme type III) [Gallus gallus]
Source tissue: brain (isozyme type III) [Gallus gallus]; cerebellar Purkinje cell (isozyme type III) [Gallus gallus]; cerebellum (Purkinje cells) [Gallus gallus]; cerebellum (isozyme type III) [Gallus gallus]; embryo [Gallus gallus]; liver (embryonic) [Gallus gallus]; liver (isozyme type III) [Gallus gallus]
Subunits: x * 30000, isozyme type III, SDS-PAGE [Gallus gallus]
Molecular weight: 30000 Da (x * 30000, isozyme type III, SDS-PAGE) [Gallus gallus]
Cloning: isozyme type III, via RT-PCR from cerebellum mRNA, expression in bacteria [Gallus gallus]

Kuiper, G.G.; Klootwijk, W.; Visser, T.J. Substitution of cysteine for selenocysteine in the catalytic center of type III iodothyronine deiodinase reduces catalytic efficiency and alters substrate preference (2003), Endocrinology, 144, 2505-2513.
Organisms: Homo sapiens
Reaction and mechanism: 3,3',5'-triiodo-L-thyronine + iodide + acceptor + H+ = L-thyroxine + reduced acceptor (all 3 isozyme types contain a selenocysteine residue at the active site); 3,3',5'-triiodo-L-thyronine + iodide + acceptor + H+ = L-thyroxine + reduced acceptor (inner ring deiodination)
Natural substrates and products: 3,3',5-triiodo-L-thyronine + AH2 -> 3,3'-diiodo-L-thyronine + iodide + A + H+ (selenocysteine residue in the active site is essential for efficient inner ring deiodination; product: i.e. 3,3'-diiodo-L-thyronine); 3,3',5-triiodo-L-thyronine + AH2 -> 3,3'-diiodo-L-thyronine + iodide + A + H+ (enzyme plays a critical role in regulating and maintaining the local 3,3',5-triiodo-L-thyronine content; product: i.e. 3,3'-diiodo-L-thyronine); L-thyroxine + AH2 -> 3,3',5'-triiodo-L-thyronine + iodide + A + H+ (5-deiodinase activity; product: enzyme plays a critical role in regulating and maintaining the local 3,3',5-triiodo-L-thyronine content); L-thyroxine + AH2 -> 3,3',5'-triiodo-L-thyronine + iodide + A + H+ (selenocysteine residue in the active site is absolutely essential for efficient inner ring deiodination; product: enzyme plays a critical role in regulating and maintaining the local 3,3',5-triiodo-L-thyronine content)
Substrates and products: 3,3',5-triiodo-L-thyronine + AH2 -> 3,3'-diiodo-L-thyronine + iodide + A + H+ (isozyme type III); L-thyroxine + AH2 -> 3,3',5'-triiodo-L-thyronine + iodide + A + H+ (isozyme type III); L-thyroxine + AH2 -> 3,3',5'-triiodo-L-thyronine + iodide + A + H+ (5-deiodinase activity)
Cofactors: dithiothreitol; dithiothreitol (reducing cofactor)
KM: 0.0000028 mM for 3,3',5-triiodo-L-thyronine (native wild-type, pH 7.2, 37°C, in presence of 1 mM DTT); 0.0000031 mM for 3,3',5-triiodo-L-thyronine (recombinant wild-type, pH 7.2, 37°C, in presence of 0.3 mM DTT); 0.0000035 mM for L-thyroxine (recombinant wild-type, pH 7.2, 37°C, in presence of 3 mM DTT); 0.0000042 mM for 3,3',5-triiodo-L-thyronine (recombinant mutant SeC144C, pH 7.2, 37°C, in presence of 0.3 mM DTT); 0.000008 mM for L-thyroxine (native wild-type, pH 7.2, 37°C, in presence of 10 mM DTT); 0.000265 mM for L-thyroxine (recombinant mutant SeC144C, pH 7.2, 37°C, in presence of 1 mM DTT)
Localisation: microsome (isozyme type III)
Source tissue: placenta (isozyme type III)
Variants: SeC144A (site-directed mutagenesis, exchange of the selenocysteine residue in the highly conserved active site sequence, enzymatically inactive); SeC144C (site-directed mutagenesis, exchange of the selenocysteine residue in the highly conserved active site sequence, 5fold increased Km for 3,3',5-triiodo-L-thyronine and 100fold increased Km for 3,3',5,5'-tetraiodo-L-thyronine compared to the wild-type, 2-6fold reduced turnover)
Subunits: x * 32000, isozyme type III, SDS-PAGE
Molecular weight: 32000 Da (x * 32000, isozyme type III, SDS-PAGE)
pH optimum: 7.2 (assay at)
Temperature optimum: 37 °C (assay at)
Cloning: isozyme type III, expression of wild-type and active site mutants in COS cells, 50fold higher expression level for the mutants than for the wild-type enzyme

Schoenmakers, C.H.; Pigmans, I.G.; Kaptein, E.; Darras, V.M.; Visser, T.J. Reaction of the type III iodothyronine deiodinase with the affinity label N-bromoacetyl-triiodothyronine (1993), FEBS Lett., 335, 104-108.
Organisms: Gallus gallus, Rattus norvegicus
Natural substrates and products: 3,3',5-triiodo-L-thyronine + AH2 -> 3,3'-diiodo-L-thyronine + iodide + A + H+ (isozyme type III; product: hormonally inactive) [Gallus gallus, Rattus norvegicus]; 3,3',5-triiodo-L-thyronine + AH2 -> 3,3'-diiodo-L-thyronine + iodide + A + H+ (isozyme type III; product: i.e. 3,3'-diiodo-L-thyronine) [Gallus gallus, Rattus norvegicus]; L-thyroxine + AH2 -> 3,3',5'-triiodo-L-thyronine + iodide + A + H+ (5-deiodinase activity; product: hormonally inactive) [Gallus gallus, Rattus norvegicus]; enzyme performs inactivation of thyroid hormones [Gallus gallus, Rattus norvegicus]
Substrates and products: L-thyroxine + AH2 -> 3,3',5'-triiodo-L-thyronine + iodide + A + H+ (isozyme type III) [Gallus gallus, Rattus norvegicus]
Cofactors: dithiothreitol (i.e. DTT) [Gallus gallus, Rattus norvegicus]
Inhibitors (-): N-bromoacetyl-3,3',5-triiodo-L-thyronine (irreversible inactivation; isozyme type III; reacts with the selenocysteine residue in the active site) [Gallus gallus, Rattus norvegicus]
Ki: 0.000005 mM for N-bromoacetyl-3,3',5-triiodo-L-thyronine (pH 7.2, 37°C) [Rattus norvegicus]; 0.000005 mM for N-bromoacetyl-3,3',5-triiodo-L-thyronine (isozyme type III) [Rattus norvegicus]
KM: 0.000005 mM for 3,3',5-triiodo-L-thyronine (pH 7.2, 37°C) [Gallus gallus, Rattus norvegicus]; 0.000005 mM for 3,3',5-triiodo-L-thyronine (isozyme type III) [Gallus gallus, Rattus norvegicus]
Localisation: microsome (isozyme type III) [Gallus gallus, Rattus norvegicus]
Source tissue: brain (isozyme type III) [Gallus gallus, Rattus norvegicus]; brain (more abundant in fetal than in adult rat brain) [Rattus norvegicus]; embryo [Gallus gallus]; liver (embryonic) [Gallus gallus]; liver (isozyme type III) [Gallus gallus]; liver (not in fetal liver microsomes) [Rattus norvegicus]; placenta (isozyme type III) [Rattus norvegicus]
Subunits: the N-bromoacetyl-3,3',5-triiodo-L-thyronine labeled 32 kDa protein is not isozyme type III, labeling and activity are not corresponding [Gallus gallus, Rattus norvegicus]
pH optimum: 7.2 (assay at) [Gallus gallus, Rattus norvegicus]
Temperature optimum: 37 °C (assay at) [Gallus gallus, Rattus norvegicus]

Curcio-Morelli, C.; Gereben, B.; Zavacki, A.M.; Kim, B.W.; Huang, S.; Harney, J.W.; Larsen, P.R.; Bianco, A.C. In vivo dimerization of types 1, 2, and 3 iodothyronine selenodeiodinases (2003), Endocrinology, 144, 937-946.
Organisms: Homo sapiens
Subunits: dimer (x * 65000, SDS-PAGE, overexpressed enzyme can homodimerize probably through disulfide bridges)
Molecular weight: 65000 Da (x * 65000, SDS-PAGE, overexpressed enzyme can homodimerize probably through disulfide bridges)

Huang, S.A.; Dorfman, D.M.; Genest, D.R.; Salvatore, D.; Larsen, P.R. Type 3 iodothyronine deiodinase is highly expressed in the human uteroplacental unit and in fetal epithelium (2003), J. Clin. Endocrinol. Metab., 88, 1384-1388.
Organisms: Homo sapiens
Natural substrates and products: the enzyme is the major physiological inactivator of thyroid hormone. The presence of the enzyme at maternal-fetal interfaces is consistent with its role in modulating the thyroid status of the human fetus and its expression in endometrium suggests that local regulation of thyroid status is important in implantation
Substrates and products: 3,3',5'-triido-L-thyronine + AH -> 3,3'-diiodothyronine + iodide + A + H+; L-thyroxine + AH2 -> 3,3',5'-triido-L-thyronine + iodide + A + H+
Metals and ions: Se (selenoenzyme)
Source tissue: colonic epithelium (fetal); cytotrophoblast; decidua; endothelium (of fetal vessels); respiratory epithelium (fetal); syncytiotrophoblast; umbilical artery; umbilical vein; urinary tract (epithelium); uterine endometrium (of nonpregnant human uteri); uterus (endometrial gland)

Verhoelst, C.H.; Van Der Geyten, S.; Darras, V.M. Renal and hepatic distribution of type I and type III iodothyronine deiodinase protein in chicken (2004), J. Endocrinol., 181, 85-90.
Organisms: Gallus gallus
Source tissue: kidney (expression is associated with the tubular epithelial cells and with the transitional epithelium, and the inner longotudinal and outer circular muscle layers of the ureter); liver (maximum protein expression is shown in a thin layer of hepatocytes bordering the blood veins)

Olivares, E.L.; Marassi, M.P.; Fortunato, R.S.; da Silva, A.C.; Costa-e-Sousa, R.H.; Araujo, I.G.; Mattos, E.C.; Masuda, M.O.; Mulcahey, M.A.; Huang, S.A.; Bianco, A.C.; Carvalho, D.P. Thyroid function disturbance and type 3 iodothyronine deiodinase induction after myocardial infarction in rats a time course study (2007), Endocrinology, 148, 4786-4792.
Organisms: Rattus norvegicus
Substrates and products: 3,5,3'-triiodothyronine + AH2 -> 3,3'-diiodothyronine + iodide + A + H+ (radioactive and unlabeled T3,in presence of 1 6-N-propylthiouracil, the products of deiodination are quantified by HPLC)
Source tissue: liver; myocardium (healthy and infarcted)
Application: medicine (type 3 deiodinase activity is robustly induced 1 week after myocardial infarction only in the infarcted myocardium and leads to an acute decrease in serum T4 and T3 after infarction)

Martinez, L.M.; Orozco, A.; Villalobos, P.; Valverde-R, C. Cloning and characterization of a type 3 iodothyronine deiodinase (D3) in the liver of the chondrichtyan Chiloscyllium punctatum (2008), Gen. Comp. Endocrinol., 156, 464-469.
Organisms: Chiloscyllium punctatum
Substrates and products: 3,3',5'-triiodo-L-thyronine + AH2 -> 3,3'-diiodo-L-thyronine + iodide + A + H+ (prefers T3 over T4 as substrate, bisubstrate sequential-type reaction mechanism)
Activators (+): DTT
Inhibitors (-): 6-n-propyl-2-thiouracil (type 3 iodothyronine deiodinase is unaffected by PTU); Urea
KM: 0.000001 mM for 3,3',5'-triiodo-L-thyronine (recombinant enzyme, in phosphate buffer); 0.000002 mM for 3,3',5'-triiodo-L-thyronine (recombinant enzyme, with 50 mM DTT); 0.0000027 mM for 3,3',5'-triiodo-L-thyronine (native enzyme, with 50 mM DTT); 0.000005 mM for 3,3',5'-triiodo-L-thyronine (recombinant enzyme, in phosphate buffer, in presence of 400 mM urea); 0.0000097 mM for 3,3',5'-triiodo-L-thyronine (recombinant enzyme, in phosphate buffer, in presence of 200 mM trimethylamine N-oxide); 0.0000097 mM for 3,3',5'-triiodo-L-thyronine (recombinant enzyme, in phosphate buffer, in presence of 200 mM trimethylamine N-oxide and 400 mM urea)
Localisation: microsome
Source tissue: liver
Molecular weight: 29400 Da (calculated)
pH optimum: 6.5
Temperature optimum: 37 °C
pI: 7.8 (predicted)
Cloning: expression in oocytes from Xenopus laevis

Dentice, M.; Luongo, C.; Huang, S.; Ambrosio, R.; Elefante, A.; Mirebeau-Prunier, D.; Zavacki, A.M.; Fenzi, G.; Grachtchouk, M.; Hutchin, M.; Dlugosz, A.A.; Bianco, A.C.; Missero, C.; Larsen, P.R.; Salvatore, D. Sonic hedgehog-induced type 3 deiodinase blocks thyroid hormone action enhancing proliferation of normal and malignant keratinocytes (2007), Proc. Natl. Acad. Sci. USA, 104, 14466-14471.
Organisms: Homo sapiens, Mus musculus
Substrates and products: 3,3',5'-triiodo-L-thyronine + AH2 -> 3,3'-diiodo-L-thyronine + iodide + A + H+ (D3 terminates thyroid hormone action by by inactivating T3) [Homo sapiens]; 3,3',5'-triiodo-L-thyronine + AH2 -> 3,3'-diiodo-L-thyronine + iodide + A + H+ (type 3 deiodinase terminates thyroid hormone action by inactivating T3) [Mus musculus]
Source tissue: basal cell carcinoma cell [Homo sapiens]; basal cell carcinoma cell (wild type, G2N2C and Tb3A transgenic BCC cell lines expressing Gli2 under the control of the keratin 5 promoter) [Mus musculus]; HaCaT cell (human keratinocyte cell line) [Homo sapiens]; hair follicle [Mus musculus]; skin [Mus musculus]
Cloning: expression of RNAi to knock down D3 in transient transfection experiments using G2N2C, Tb3A, and wild type keratinocytes [Homo sapiens]; expression of RNAi to knock down type 3 deiodinase in transient transfection experiments using G2N2C, Tb3A, and wild type keratinocytes [Mus musculus]
Application: medicine (sonic hedgehog pathway plays a critical role in hair follicle physiology and is constitutively active in basal cell carcinomas, induces D3 in proliferating keratinocytes and in BCCs through Gli2, reversing this T3 deficiency may be a therapeutic approach for BCCs and perhaps other D3-expressing tumors) [Homo sapiens]; medicine (sonic hedgehog pathway plays a critical role in hair follicle physiology and is constitutively active in basal cell carcinomas, induces TYPE 3 DEIODINASE in proliferating keratinocytes and in BCCs through Gli2, reversing this T3 deficiency may be a therapeutic approach for BCCs and perhaps other TYPE 3 DEIODINASE-expressing tumors) [Mus musculus]

Ng, L.; Hernandez, A.; He, W.; Ren, T.; Srinivas, M.; Ma, M.; Galton, V.A.; St Germain, D.L.; Forrest, D. A protective role for type 3 deiodinase, a thyroid hormone-inactivating enzyme, in cochlear development and auditory function (2009), Endocrinology, 150, 1952-1960.
Organisms: Mus musculus
Substrates and products: 3,3',5-triiodo-L-thyronine + AH2 -> 3,3'-diiodothyronine + iodide + A + H+
Cofactors: dithiothreitol (50 mM)
Function: physiological function (protective role in hearing by influence of thyroid hormone, influence on cochlear development and auditory function, thyroid hormone-inactivating enzyme)
Expression: down-regulated (decrease postnatally, persisted into adulthood at low levels); up-regulated (high expressio levels in embryos)
Source tissue: cochlea; pup

Boelen, A.; Kwakkel, J.; Wieland, C.W.; St Germain, D.L.; Fliers, E.; Hernandez, A. Impaired bacterial clearance in type 3 deiodinase-deficient mice infected with Streptococcus pneumoniae (2009), Endocrinology, 150, 1984-1990.
Organisms: Mus musculus
Substrates and products: 3,3',5'-triido-L-thyronine + iodide + A + H+ -> L-thyroxine + AH2 (assay at pH 7.2)
Activators (+): by activation of type 3 deiodinase during illness reduction of thyroid hormone levels
Inhibitors (-): triiodothyronine
Function: physiological function (role in innate immune response, reduction of thyroid hormone levels during illness, protective role in defense against acute bacterial infection, probably by reinforcement of microbial killing capacity of neutrophils)
Source tissue: liver
pH optimum: 7.2 (assay at)

Aerts, G.; Arrojo E Drigo, R.; Van Herck, S.L.; Sammels, E.; Mirebeau-Prunier, D.; Gereben, B.; Zeoeld, A.; Harney, J.W.; Huang, S.A.; Mulcahey, M.A.; Van der Geyten, S.; Van den Bergh, G.; Arckens, L.; Darras, V.M.; Zavacki, A.M. Knockdown of the type 3 iodothyronine deiodinase (D3) interacting protein peroxiredoxin 3 decreases D3-mediated deiodination in intact cells (2009), Endocrinology, 150, 5171-5180.
Organisms: Homo sapiens
Activators (+): interaction with peroxiredoxin 3, rate-limiting role in regeneration of type 3 iodothyronine deiodinase
Inhibitors (-): decrease of deiodination about 50% in cells with knockdown of peroxiredoxin 3
Function: physiological function (inactivates thyroid hormone, deiodination)
Expression: no influence of peroxiredoxin 3 on expression oftype 3 iodothyronine deiodinase
Cloning: transfection in HEK 293 cells

Bessho, K.; Etani, Y.; Ichimori, H.; Miyoshi, Y.; Namba, N.; Yoneda, A.; Ooue, T.; Chihara, T.; Morii, E.; Aoki, T.; Murakami, M.; Mushiake, S.; Ozono, K. Increased type 3 iodothyronine deiodinase activity in a regrown hepatic hemangioma with consumptive hypothyroidism (2009), Eur. J. Pediatr., 169, 215-221.
Organisms: Homo sapiens
Substrates and products: 3,3',5-triiodo-L-thyronine + AH2 -> ? (assay at pH 7.0, 37°C)
KM: 0.00000492 mM for 3,3',5-triiodo-L-thyronine (placental tissue); 0.00000522 mM for 3,3',5-triiodo-L-thyronine (hemangioma tissue)
Specific activity: 0.00000005 µmol/min/mg (placental tissue); 0.0000006 µmol/min/mg (hemangioma tissue)
Expression: up-regulated (expression and activity of type 3 iodothyronine deiodinase are elevated in infantile hepatic hemangioma)
Source tissue: liver (hepatic hemangioma, regrown); placenta
pH optimum: 7 (assay at)
Temperature optimum: 37 °C (assay at)

Boelen, A.; Mikita, J.; Boiziau, C.; Chassande, O.; Fliers, E.; Petry, K.G. Type 3 deiodinase expression in inflammatory spinal cord lesions in rat experimental autoimmune encephalomyelitis (2009), Thyroid, 19, 1401-1406.
Organisms: Rattus norvegicus
Function: physiological function (inactivation of thyroid hormone)
Expression: up-regulated (increase of type 3 deiodinase levels in spinal cord inflammatory lesions, induction of type 3 deiodinase levels in proinflammatory or immunomodulatory monocytes)
Source tissue: spinal cord

Bouzaffour, M.; Rampon, C.; Ramauge, M.; Courtin, F.; Vriz, S. Implication of type 3 deiodinase induction in zebrafish fin regeneration (2010), Gen. Comp. Endocrinol., 168, 88-94.
Organisms: Danio rerio
Substrates and products: 3,5,3'-triiodo-L-thyronine + AH2 -> ?
Cofactors: dithiothreitol
Inhibitors (-): iopanoic acid; the measured zD3 activity is unaffected by 1 mM propylthiouracil
Function: malfunction (inhibition of deiodinase-3 activity with iopanoic acid alone causes strong inhibition (58%) of blastema formation); physiological function (the local inactivation of thyroid hormone by deiodinase-3 is important for cell proliferation)
Expression: up-regulated (the mRNA expression and activity of the zebrafish deiodinase-3 gene is increased locally 1 and 3 days after partial fin amputation)

Villalobos, P.; Orozco, A.; Valverde-R, C. Molecular cloning and characterization of a type 3 iodothyronine deiodinase in the pine snake Pituophis deppei (2010), Gen. Comp. Endocrinol., 169, 167-173.
Organisms: Pituophis deppei
Substrates and products: 3,5,3'-triiodo-L-thyronine + AH2 -> 3,3'-diiodothyronine + iodide + A + H+ (highest substrate affinity for 3,5,3'-triiodo-L-thyronine)
Cofactors: dithiothreitol (the enzyme requires a high concentration of cofactor (40 mM dithiothreitol))
Inhibitors (-): 6-Propyl-2-thiouracil
Ki: 4.8 mM for 6-Propyl-2-thiouracil (at 30°C, at pH 7.0, with 50 mM dithiothreitol)
KM: 0.0000094 mM for 3,5,3'-triiodo-L-thyronine (recombinant enzyme, at 30°C, at pH 7.0, with 50 mM dithiothreitol); 0.0000098 mM for 3,5,3'-triiodo-L-thyronine (native enzyme, at 30°C, at pH 7.0, with 50 mM dithiothreitol)
Function: physiological function (hepatic type 3 iodothyronine deiodinase in adult vertebrates plays a sentinel role in avoiding an inappropriate overload of exogenous 3,5,3'-triiodo-L-thyronine secondary to feeding in those species that devour the whole prey)
Localisation: microsome
Source tissue: brain; gut; heart; liver; muscle
pH optimum: 7
Temperature optimum: 30 °C
Cloning: expressed in Xenopus laevis oocytes

Ng, L.; Lyubarsky, A.; Nikonov, S.S.; Ma, M.; Srinivas, M.; Kefas, B.; St Germain, D.L.; Hernandez, A.; Pugh, E.N.; Forrest, D. Type 3 deiodinase, a thyroid-hormone-inactivating enzyme, controls survival and maturation of cone photoreceptors (2010), J. Neurosci., 30, 3347-3357.
Organisms: Mus musculus
Natural substrates and products: L-thyroxine + AH2 -> 3,5,3'-triiodo-L-thyronine + iodide + A + H+
Substrates and products: 3,5,3'-triiodo-L-thyronine + AH2 -> 3,3'-diiodothyronine + iodide + A + H+
Cofactors: dithiothreitol
Function: malfunction (in Dio3-deficient mice, about 80% of both M opsin+ and S opsin+ cones are lost through neonatal cell death); physiological function (the development of cones, the photoreceptors for daylight and color vision, requires protection from thyroid hormone by type 3 deiodinase)
Source tissue: retina

Pavelka, S. Radiometric enzyme assays: development of methods for extremely sensitive determination of types 1, 2 and 3 iodothyronine deiodinase enzyme activities (2010), J. Radioanal. Nucl. Chem., 286, 861-865.
Organisms: Rattus norvegicus
Substrates and products: 3,5,3'-triiodo-L-thyronine + AH2 -> 3,3'-diiodothyronine + iodide + A + H+
Cofactors: dithiothreitol
Metals and ions: selenium (selenoprotein)
Expression: up-regulated (incubation (for 8 h at 37°C) of confluent primary cultures of astroglial cells with 0.1 mM ATP causes a 7fold induction of type 3 iodothyronine deiodinase activity. The activity of type 3 iodothyronine deiodinase significantly raises by the influence of 0.001 mM all-trans retinoic acid during preincubation for 2-3 days)
Localisation: membrane (integral membrane protein); microsome
Source tissue: astroglial cell; brain

Piehl, S.; Heberer, T.; Balizs, G.; Scanlan, T.S.; Kohrle, J. Development of a validated liquid chromatography/tandem mass spectrometry method for the distinction of thyronine and thyronamine constitutional isomers and for the identification of new deiodinase substrates (2008), Rapid Commun. Mass Spectrom., 22, 3286-3296.
Organisms: Homo sapiens, Mus musculus
Natural substrates and products: thyronines and thyronamines are two groups of endogenous iodine-containing signaling molecules that are substrates of three deiodinase isozymes, which catalyze the sequential reductive removal of iodine from the respective precursor molecule. Development of a analytical method applying liquid chromatography/tandem mass spectrometry, overview [Mus musculus, Homo sapiens]
Substrates and products: L-3',5'-diiodothyronine + AH2 -> L-5'-iodothyronine + iodide + A + H+ (phenolic ring deiodination of 3',5'-T2 by Dio2) [Mus musculus, Homo sapiens]; L-3,5,3',5'-tetraiodothyronine + AH2 -> L-3,5',3'-triiodothyronine + iodide + A + H+ (i.e. thyroxine, reaction of isozyme Dio3; product: i.e. reverse triiodothyrosine) [Homo sapiens]; L-3,5,3'-triiodothyronine + AH2 -> L-3,3'-diiodothyronine + iodide + A + H+ (5-deionination by isozyme Dio1) [Mus musculus]; L-3-iodothyronine + AH2 -> L-thyronine + iodide + A + H+ (tyrosyl ring deiodination of 3-iodothyronamine by isozyme Dio3) [Mus musculus, Homo sapiens]; isozyme Dio1 exhibits both phenolic and tyrosyl ring deiodination activity while isozyme Dio2 catalyzes only deiodinations of the phenolic ring, isozyme Dio3 catalyzes only deiodinations of the tyrosyl ring. T3, 3,3'-T2, and 3,5-T2 are also not deiodinated by Dio1 from HepG2 lysates [Homo sapiens]; isozyme Dio1 from mouse liver membrane fractions catalyzes a weak 3'-deiodination of 3,3'-T2 as well as faint 5-deiodinations of both T3 and 3,5-T2 [Mus musculus]
KM: 0.003 mM for L-3,5',3'-triiodothyronine (pH 7.4, 37°C, isozyme Dio2) [Homo sapiens]; 0.006 mM for L-3,5',3'-triiodothyronine (pH 7.4, 37°C, isozyme Dio3) [Homo sapiens]; 0.57 mM for L-3,5',3'-triiodothyronine (pH 7.4, 37°C, isozyme Dio1) [Homo sapiens]
Localisation: membrane [Mus musculus, Homo sapiens]
Source tissue: ECC-1 cell (isozyme Dio3) [Homo sapiens]; Hep-G2 cell (isozyme Dio1) [Homo sapiens]; liver [Mus musculus, Homo sapiens]; MSTO-211H cell (isozyme Dio2) [Homo sapiens]
pH optimum: 7.4 (assay at) [Mus musculus, Homo sapiens]
Temperature optimum: 37 °C (assay at) [Mus musculus, Homo sapiens]

Heijlen, M.; Houbrechts, A.M.; Bagci, E.; Van Herck, S.L.; Kersseboom, S.; Esguerra, C.V.; Blust, R.; Visser, T.J.; Knapen, D.; Darras, V.M. Knockdown of type 3 iodothyronine deiodinase severely perturbs both embryonic and early larval development in zebrafish (2014), Endocrinology, 155, 1547-1559.
Organisms: Danio rerio
Function: physiological function (mRNA knock-down induces an overall delay in development and a severe delay of the time of hatching. There is a severe disturbance of several aspects of development. Swim bladder development and inflation are aberrant as is the development of liver and intestine. Enzyme knock-down larvae spend significantly less time moving, and both embryos and larvae exhibit perturbed escape responses. Isoform Dio3b mRNA levels in embryos are higher and the effects of Dio3b knock-down on enzymic activity and on the resulting phenotype are more severe than those of Dio2a knock-down); physiological function (mRNA knock-down induces an overall delay in development and a severe delay of the time of hatching.There is a severe disturbance of several aspects of development. Swim bladder development and inflation are aberrant as is the development of liver and intestine. Enzyme knock-down larvae spend significantly less time moving, and both embryos and larvae exhibit perturbed escape responses. Isoform Dio3b mRNA levels in embryos are higher and the effects of Dio3b knock-down on enzymic activity and on the resulting phenotype are more severe than those of Dio2a knock-down)
Source tissue: both isoforms Dio3a and Dio3b are expressed during development and both contribute to in vivo type 3 iodothyronine deiodinase activity

Galton, V.A.; Hernandez, A.; St Germain, D.L. The 5-deiodinases are not essential for the fasting-induced decrease in circulating thyroid hormone levels in male mice: possible roles for the type 3 deiodinase and tissue sequestration of hormone (2014), Endocrinology, 155, 3172-3181.
Organisms: Mus musculus
Function: physiological function (type 3 deiodinase plays a role in the fasting-induced alterations in thyroid hormone homeostasis. The enzyme activity is increased in kidney, muscle, and liver up to 4fold during fasting. The observed fasting-induced reductions in the circulating T3 and T4 levels are mediated in part by increased the enzyme activity and by the sequestration of thyroid hormone and their metabolites in tissues, overview)
Expression: up-regulated (the enzyme activity is increased in kidney, muscle, and liver up to 4fold during fasting)
Source tissue: kidney; liver; type 3 deiodinase activity, although normally expressed at very low levels in adult peripheral tissues, is increased to significant levels in the skin, kidney, and muscle of both fasted wild-type and type 1 and 2 deiodinase KO mice; muscle; skin
Variants: generation of enzyme knockout mice

Enzyme: EC 1.21.99.3: thyroxine 5-deiodinase.
Verhoelst 2002, Protein: isozyme type III [Gallus gallus]
Kuiper 2003, Protein: DIO3 (P55073) (DIO3 (P55073): isozyme type III)
Schoenmakers 1993, Protein: isozyme type III [Gallus gallus]; Wistar rats; isozyme type III [Rattus norvegicus]
Huang 2003, Names used: type 3 iodothyronine deiodinase
Verhoelst 2004, Protein: DIO3 (O42412)
Verhoelst 2004, Names used: type III iodothyronine deiodinase
Olivares 2007, Protein: male Wistar rats, healthy and subjected to myocardial infarction
Olivares 2007, Names used: type 3 deiodinase; type 3 iodothyronine deiodinase
Martinez 2008, Protein: A9QW70 (chondrichthye)
Martinez 2008, Names used: type 3 iodothyronine deiodinase (sD3)
Dentice 2007, Protein: 3-week-old Swiss CD1 female mice [Mus musculus]
Dentice 2007, Names used: D3 [Homo sapiens]; thyroxine 5-deiodinase [Mus musculus, Homo sapiens]; type 3 deiodinase [Homo sapiens]; type 3 deiodinase (D3) [Mus musculus]
Ng 2009, Protein: Dio3 (Q91ZI8) (wild-type and type 3 deiodinase knockdown mice)
Ng 2009, Names used: Dio3; type 3 deiodinase
Boelen 2009a, Protein: wild-type and type 3 deiodinase knockout mice, infected with Streptococcus pneumoniae
Boelen 2009a, Names used: type 3 deiodinase
Aerts 2009, Names used: type 3 iodothyronine deiodinase
Bessho 2009, Protein: congential hypothyroidism
Bessho 2009, Names used: type 3 iodothyronine deiodinase
Boelen 2009b, Names used: D3; type 3 deiodinase
Bouzaffour 2010, Protein: D3Y4D3
Bouzaffour 2010, Names used: deiodinase-3; type 3 deiodinase; zD3
Villalobos 2010, Protein: D2J363 (pine snake)
Villalobos 2010, Names used: type 3 iodothyronine deiodinase
Ng 2010, Names used: Dio3; type 3 deiodinase
Pavelka 2010, Names used: type 3 iodothyronine 5-deiodinase
Piehl 2008, Protein: three deiodinase isozymes Dio1, Dio2, and Dio3 [Homo sapiens, Mus musculus]
Piehl 2008, Names used: deiodinase [Mus musculus, Homo sapiens]; Dio [Mus musculus, Homo sapiens]
Heijlen 2014, Protein: dio3b (A0A3G0ZGD9) (dio3b (A0A3G0ZGD9): isoform Dio3a)
Heijlen 2014, Names used: Dio3a; Dio3b
Galton 2014, Protein: Dio3 (Q91ZI8)
Galton 2014, Names used: 5'-deiodinase; type 3 deiodinase